RNU6-3P (Homo sapiens): relations recorded in Comparative Toxicogenomics Database

RNU6-3P is affected by methylparaben [PMID 31745603].